# FFAR1, free fatty acid receptor 1 (Macaca mulatta)

Lipid-related gene in the LIPID MAPS Proteome Database (LMP014102). Gene ID 708620. UniProt F6W3L4.

Alternate names: free fatty acid receptor 1;
Map Location: chromosome:19
KEGG pathways: Insulin secretion
GO function: G-protein coupled receptor activity (IEA)
GO process: glucose homeostasis (IEA); insulin secretion (IEA)
GO component: integral component of membrane (IEA)
Domains: G protein-coupled receptor 40-related receptor; G protein-coupled receptor, rhodopsin-like; GPCR, rhodopsin-like, 7TM; GPR40 receptor fatty acid